Relations of Homo sapiens CIB1 in Comparative Toxicogenomics Database, through Pathway Commons
Pathway Commons computed the links between genes from records about chemicals. Many just mean that two genes share a chemical or a treatment in the cited papers.

CIB1 has its expression controlled by NOG [PMID 27188386]; TP53 [PMID 36634904].
CIB1 is affected by 2,3,7,8-tetrachlorodibenzodioxine [PMID 20106945, 21632981, 33387578]; 2-palmitoylglycerol [PMID 37199045]; Arsenic Trioxide [PMID 22521957]; Delta(9)-tetrahydrocannabinol [PMID 29691375]; all-trans-retinoic acid [PMID 23724009]; aristolochic acid A [PMID 33212167]; azoxystrobin [PMID 33512557]; benzo[a]pyrene [PMID 30157460]; bis(2-ethylhexyl) phthalate [PMID 31163220]; chloropicrin [PMID 26352163]; cisplatin [PMID 27392435]; dorsomorphin [PMID 27188386]; doxorubicin [PMID 36634904]; fulvestrant [PMID 31601247]; hydralazine [PMID 17183730]; p-chloromercuribenzoic acid [PMID 26272509, 27188386]; paraquat [PMID 35182771]; perfluorooctanoic acid [PMID 26879310]; picoxystrobin [PMID 33512557]; rotenone [PMID 33512557]; sunitinib [PMID 31533062]; valproic acid [PMID 17183730, 19101580, 21427059, 23179753, 24383497, 26272509 and 3 more].